Organism: Homo sapiens

Ligands in cell-cell communication lists:
- (-)-Morphine: listed by MetaLinksDB; metabolite binding; score 382
- 2-Arachidonyl Glycerol ether: listed by MetaLinksDB; metabolite binding; score 277; score 270
- Acetaldehyde: listed by MetaLinksDB; metabolite binding; score 322
- Adenosine: listed by MetaLinksDB; metabolite binding; score 237
- Alfentanil: listed by MetaLinksDB; metabolite binding; score 273
- Amitriptyline: listed by MetaLinksDB; metabolite binding; score 286
- Amoxapine: listed by MetaLinksDB; metabolite binding; score 214
- Amphetamine: listed by MetaLinksDB; metabolite binding; score 275
- Anandamide: listed by MetaLinksDB; metabolite binding; score 211
- Carvedilol: listed by MetaLinksDB; metabolite binding; score 274
- Chlorpromazine: listed by MetaLinksDB; metabolite binding; score 267
- Ciprofloxacin: listed by MetaLinksDB; metabolite binding; score 282
- Clenbuterol: listed by MetaLinksDB; metabolite binding; score 276
- Cyclohexylamine: listed by MetaLinksDB; metabolite binding; score 307
- D-Mannose: listed by MetaLinksDB; metabolite binding; score 322
- Desipramine: listed by MetaLinksDB; metabolite binding; score 280
- Dopamine: listed by MetaLinksDB; metabolite binding; score 274
- Glycine: listed by MetaLinksDB; metabolite binding; score 283
- Histamine: listed by MetaLinksDB; metabolite binding; score 374; metabolite activation
- INSL5 (Insulin-like peptide INSL5): listed by ConnectomeDB2025; PMID 15525639
- L-Phenylalanine: listed by MEBOCOST; metabolite receptor; PMID 27322810
- L-Tryptophan: listed by MEBOCOST; metabolite receptor; PMID 27322810
- Norepinephrine: listed by MetaLinksDB; metabolite binding; score 249
- Nortriptyline: listed by MetaLinksDB; metabolite binding; score 286
- Oxymetazoline: listed by MetaLinksDB; metabolite binding; score 270
- PA(16:0/16:0): listed by MetaLinksDB; metabolite binding; score 322
- PE(16:0/16:0): listed by MetaLinksDB; metabolite binding; score 322
- Palmitic acid: listed by MetaLinksDB; metabolite binding; score 467; metabolite activation
- Polyoxyethylene 40 monostearate: listed by MetaLinksDB; metabolite binding; score 287
- Prazosin: listed by MetaLinksDB; metabolite binding; score 366
- Prostaglandin E1: listed by MetaLinksDB; metabolite binding; score 271
- Prostaglandin E2: listed by MetaLinksDB; metabolite binding; score 309
- Retinal: listed by MetaLinksDB; metabolite binding; score 322
- Serotonin: listed by MetaLinksDB; metabolite binding; score 310
- Tamsulosin: listed by MetaLinksDB; metabolite binding; score 325
- Thioproperazine: listed by MetaLinksDB; metabolite binding; score 275
- Thymidine: listed by MetaLinksDB; metabolite binding; score 205
- Trazodone: listed by MetaLinksDB; metabolite binding; score 209
- Trehalose: listed by MetaLinksDB; metabolite binding; score 322
- Valsartan: listed by MetaLinksDB; metabolite binding; score 417; metabolite activation
- beta-Ionone: listed by MetaLinksDB; metabolite binding; score 322

Receptor: GPR142
Protein name: G protein-coupled receptor 142